RHEA:24016: vinorine synthase

Enzyme classification: EC 2.3.1.160, vinorine synthase
Equation: 16-epivellosimine + acetyl-CoA = vinorine + CoA
Participants:
- 16-epivellosimine: CHEBI:16425; formula C19H20N2O, charge 0; SMILES C/C=C1/CN2[C@H]3C[C@@H]1[C@H](C=O)[C@@H]2Cc1c3[nH]c2ccccc12
- acetyl-CoA [acetyl-CoA(4−)]: CHEBI:57288; formula C23H34N7O17P3S, charge -4; SMILES CC(=O)SCCNC(=O)CCNC(=O)[C@H](O)C(C)(C)COP(=O)([O-])OP(=O)([O-])OC[C@H]1O[C@@H](n2cnc3c(N)ncnc32)[C@H](O)[C@@H]1OP(=O)([O-])[O-]
- vinorine: CHEBI:16791; formula C21H22N2O2, charge 0; SMILES C/C=C1/CN2[C@H]3C[C@@H]1C1[C@@H](OC(C)=O)[C@@]4(C[C@@H]12)C3=Nc1ccccc14
- CoA [coenzyme A(4−)]: CHEBI:57287; formula C21H32N7O16P3S, charge -4; SMILES CC(C)(COP(=O)([O-])OP(=O)([O-])OC[C@H]1O[C@@H](n2cnc3c(N)ncnc32)[C@H](O)[C@@H]1OP(=O)([O-])[O-])[C@@H](O)C(=O)NCCC(=O)NCCS
Reaction SMILES (left to right): [H]C(=O)[C@]1([H])[C@@H]2CC3=C(NC4=C3C=CC=C4)[C@]3([H])C[C@H]1/C(=C\C)CN23.CC(=O)SCCNC(=O)CCNC(=O)[C@H](O)C(C)(C)COP(=O)([O-])OP(=O)([O-])OC[C@H]1O[C@@H](N2C=NC3=C2N=CN=C3N)[C@H](O)[C@@H]1OP(=O)([O-])[O-]>>[H][C@@]12C[C@@]3([H])/C4=N/C5=CC=CC=C5[C@]45C[C@@H](C1[C@H]5OC(C)=O)N3C/C2=C/C.CC(C)(COP(=O)([O-])OP(=O)([O-])OC[C@H]1O[C@@H](N2C=NC3=C2N=CN=C3N)[C@H](O)[C@@H]1OP(=O)([O-])[O-])[C@@H](O)C(=O)NCCC(=O)NCCS
Status: approved, chemically balanced.
Gene Ontology function: GO:0050636 vinorine synthase activity
Cross-references: MetaCyc 2.3.1.160-RXN; KEGG R05876

Enzymes curated in Swiss-Prot (1 proteins, 1 organisms):
- Rauvolfia serpentina (Serpentine wood) (Ophioxylon serpentinum): ACT, Vinorine synthase (Q70PR7; physiological direction left-to-right; experimental; PMID:15110860)

Literature: PMID:15450182, PMID:15665331, PMID:15110860
